IRF3: innate immunity interactions
Curated in InnateDB. Organism: Homo sapiens.

CREBBP physically associates with IRF3 (physical association). anti bait coimmunoprecipitation, monocyte, peripheral blood, PMID 25002588
IRF3 physically associates with CDKN1A promoter (physical association; CDKN1A DNA). chromatin immunoprecipitation assay, epithelial cell of lung, lung adenocarcinoma cell line, PMID 23596302
IRF3 physically associates with IFIT1 promoter (physical association; IFIT1 DNA). chromatin immunoprecipitation assay, epithelial cell of lung, lung adenocarcinoma cell line, PMID 23596302
IRF3 physically associates with IFIT2 promoter (physical association; IFIT2 DNA). chromatin immunoprecipitation assay, epithelial cell of lung, lung adenocarcinoma cell line, PMID 23596302
IRF3 physically associates with RSAD2 promoter (physical association; RSAD2 DNA). chromatin immunoprecipitation assay, epithelial cell of lung, lung adenocarcinoma cell line, PMID 23596302
IRF3 physically associates with SGTA (physical association). coimmunoprecipitation, epithelial cell, embryonic kidney cell line, PMID 21988832